Reaction: 2-Bromo-5,6-dichloro-1-(beta-D-ribofuranosyl)benzimidazole + D-phenylalanine = 5'-D-Phenylalanyl-2-bromo-5,6-dichloro-1-(beta-D-ribofuranosyl)benzimidazole + H2O
Not balanced or not checked.
Compounds:
- 2-Bromo-5,6-dichloro-1-(beta-D-ribofuranosyl)benzimidazole (MNXM164116; sabiorkM:27724)
- D-phenylalanine (MNXM2365; chebi:57981), C9H11NO2, charge 0, SMILES [NH3+][C@H](CC1=CC=CC=C1)C(=O)[O-]
- 5'-D-Phenylalanyl-2-bromo-5,6-dichloro-1-(beta-D-ribofuranosyl)benzimidazole (MNXM166485; sabiorkM:27726)
- H2O (WATER; mnx:WATER), H2O, charge 0, SMILES [H]O[H]

The same reaction in each source database:
- SABIO-RK: H2O + 5'-D-Phenylalanyl-2-bromo-5,6-dichloro-1-(beta-D-ribofuranosyl)benzimidazole = D-Phenylalanine + 2-Bromo-5,6-dichloro-1-(beta-D-ribofuranosyl)benzimidazole

Names: carboxylesterase
EC numbers: 3.1.1.1 (carboxylesterase)
Source identifiers: SABIO-RK 12435
MetaNetX MNXR131325
